Molecular mechanisms of tissue fibrosis
Macrophages in organ fibrosis: from pathogenesis to therapeutic targets. Yuanyuan Jiang, et al. Cell Death Discov. 2024;10(NA). PMC11618518, F1

The TGF-β/Smad signaling pathway is a classic pathway mediating tissue fibrosis. When TGFβ interacts with other downstream factors, such as PI3K, Rho, TRAF, and Ras, a non-classical pathway is initiated. As illustrated in the figure, inflammatory factors (TNF-α, IL-1β, IL-6, and IL-33), growth factors (EGF, PDGF, CTGF), the Wnt, and the Notch pathways are also involved in the regulation of tissue fibrosis. The activation of these signaling pathways induces the transcription of pro-fibrotic genes (α-SMA, fibronectin, COL1/2, and TIMP), which ultimately leads to the activation of myofibroblasts and the production of the ECM. This figure was drawn using Figdraw

Text mining of the figure suggests these Homo sapiens genes: IL33, RHO, RELA, MTOR, SMAD2, SMAD3, SMAD4, CTNNB1, C2
